Possible Homo sapiens genes, matched automatically to the figure's text: PCNA, ZEB1, CTNNB1, CCND2, CDH1, CCND1

Caption: Snail, one of EMT transcription factors, could dramatically impair cell-cycle progression by repressing the transcription of cyclin D2. Moreover, Snail could suppress tumor cell proliferation through binding to flanking region of proliferating cell nuclear antigen (PCNA) gene to decrease its expression. When Snail suppresses the expression of PCNA, the PAF (PCNA-associated factor) then dissociates from PCNA complexes and combines with β-catenin, which then upregulates Wnt/β-catenin target gene expression via activating Wnt signaling pathway and represses E-cadherin expression. And Zeb1 and Snail induce G1 arrest by promoting hypophosphorylation of Rb protein, the suppressor protein of tumor progression, and decreasing the expression of cyclin D1.
Paper: Cellular Phenotype Plasticity in Cancer Dormancy and Metastasis. Xiao Yang, et al. Front Oncol. 2018;8:505. PMC6230580, F2
Pathway figure: Snail and cell-cycle progression
